Protein lipoylation via endogenous pathway in Chelativorans sp. (strain BNC1)

Class: Protein modification

Sub-pathway: protein N(6)-(lipoyl)lysine from octanoyl-[acyl-carrier-protein]
Step 1 of 2: Octanoyltransferase, gene lipB (Meso_1045), UniProt Q11JI3, EC 2.3.1.181
  octanoyl-[ACP] + L-lysyl-[protein] = N(6)-octanoyl-L-lysyl-[protein] + holo-[ACP] + H(+) [RHEA:17665]
  Location: Cytoplasm
  Function: Catalyzes the transfer of endogenously produced octanoic acid from octanoyl-acyl-carrier-protein onto the lipoyl domains of lipoate-dependent enzymes. Lipoyl-ACP can also act as a substrate although octanoyl-ACP is likely to be the physiological substrate.
  Evidence for the pathway: by sequence model
Step 2 of 2: Lipoyl synthase, gene lipA (Meso_1624), UniProt Q11HV6, EC 2.8.1.8
  [[Fe-S] cluster scaffold protein carrying a second [4Fe-4S](2+) cluster] + N(6)-octanoyl-L-lysyl-[protein] + 2 oxidized [2Fe-2S]-[ferredoxin] + 2 S-adenosyl-L-methionine + 4 H(+) = [[Fe-S] cluster scaffold protein] + N(6)-[(R)-dihydrolipoyl]-L-lysyl-[protein] + 4 Fe(3+) + 2 hydrogen sulfide + 2 5'-deoxyadenosine + 2 L-methionine + 2 reduced [2Fe-2S]-[ferredoxin] [RHEA:16585]
  Cofactors: [4Fe-4S] cluster
  Location: Cytoplasm
  Evidence for the pathway: by sequence model
